Organism: Enterococcus faecalis (strain ATCC 700802 / V583)

Sub-pathway: glycine from L-serine
Step 1 of 1: Serine hydroxymethyltransferase, gene glyA (EF_2550), UniProt Q831F9, EC 2.1.2.1
  (6R)-5,10-methylene-5,6,7,8-tetrahydrofolate + glycine + H2O = (6S)-5,6,7,8-tetrahydrofolate + L-serine [RHEA:15481]
  Cofactors: pyridoxal 5'-phosphate
  Location: Cytoplasm
  Evidence for the pathway: by sequence model

Pathway: glycine biosynthesis (amino-acid biosynthesis) in Enterococcus faecalis (strain ATCC 700802 / V583).
